Text mining of the figure suggests these Homo sapiens genes: IL6, MSC, FAS

Caption: The influence of MSCs on immune system cells. MSCs regulate local inflammation by interacting with innate and adaptive immune system cells. The antigen-presenting cell activity mediated by dendritic cells (DCs) is downregulated by MSCs through the inhibitory effect due to IL-10, IL-6, and PGE-2. This last also increases the release of IL-23, which stimulates Th17. MSCs inhibit the pro-inflammatory M1 macrophages through the activation of the indoleamine 2,3-dioxygenase (IDO) pathway and promote M2 macrophages, increasing the release of PGE-2, IL-6, IL-10, and GM-CSF. M2 also activates T-regs through the TGF-β pathway. T and natural killer (NK) cell proliferation is inhibited by MSCs’ release of IL-10, IDO, and activation of the Fas/Fas Ligand pathway, resulting in reduced production of IFNγ and IL-17 by T helper 1 (Th1), whereas Th2 enhance their production of IL-4. The release of TGF-β1 hinders B cell proliferation. MSCs inhibit mast cells’ release of TNF-α through the activation of the PGE-2 axis. This regulation of the immune system exerted by MSCs is fundamental, since silencing the immune response during tissue repair is necessary to its remodeling.
Paper: Oral Cavity as a Source of Mesenchymal Stem Cells Useful for Regenerative Medicine in Dentistry. Ilaria Roato, et al. Biomedicines. 2021 Sep;9(9):1085. PMC8469189, F2
Pathway figure: Oral Cavity as a Source of Mesenchymal Stem Cells Useful for Regenerative Medicine in Dentistry
